GW 3965
Danio rerio, Comparative Toxicogenomics Database, MeSH C473027

GW 3965 results in increased expression of mRNA:
- abca1a, ifng1 (PMID 32109521)

Interactions in context:
- [6-formylindolo(3,2-b)carbazole co-treated with GW 3965] results in increased expression of ABCA1A mRNA (PMID 32109521)
- [Tretinoin co-treated with 6-formylindolo(3,2-b)carbazole co-treated with GW 3965] results in increased expression of ABCA1A mRNA (PMID 32109521)
- [Tretinoin co-treated with GW 3965] results in increased expression of ABCA1A mRNA (PMID 32109521)
- [GW 3965 co-treated with 6-formylindolo(3,2-b)carbazole] results in increased expression of CYP1A mRNA (PMID 32109521)
- [GW 3965 co-treated with Tretinoin co-treated with 6-formylindolo(3,2-b)carbazole] results in increased expression of CYP1A mRNA (PMID 32109521)
- [6-formylindolo(3,2-b)carbazole co-treated with Tretinoin co-treated with GW 3965] results in increased expression of IFNG1 mRNA (PMID 32109521)
- [Tretinoin co-treated with GW 3965] results in increased expression of IFNG1 mRNA (PMID 32109521)
- GW 3965 promotes the reaction [Tretinoin results in decreased expression of IL10 mRNA] (PMID 32109521)
- [GW 3965 co-treated with 6-formylindolo(3,2-b)carbazole] inhibits the reaction [Tretinoin results in increased expression of IL17A/F3 mRNA] (PMID 32109521)
- GW 3965 inhibits the reaction [Tretinoin results in increased expression of IL17A/F3 mRNA] (PMID 32109521)
- [GW 3965 co-treated with Tretinoin] results in increased expression of IL22 mRNA (PMID 32109521)
- [GW 3965 co-treated with 6-formylindolo(3,2-b)carbazole co-treated with Tretinoin] results in increased expression of TNFA mRNA (PMID 32109521)
- [GW 3965 co-treated with Tretinoin] results in increased expression of TNFA mRNA (PMID 32109521)

Effects on cell and tissue processes:
- 2,4,6-trimethyl-N-((3'-(methylsulfonyl)-4-biphenylyl)methyl)-N-((5-(trifluoromethyl)-2-furanyl)methyl)benzenesulfonamide inhibits the reaction [GW 3965 results in increased positive regulation of sequestering of triglyceride], in Adipose Tissue, White (PMID 26812627)
- [Docosahexaenoic Acids co-treated with GW 3965] results in increased positive regulation of sequestering of triglyceride, in Adipose Tissue, White (PMID 26812627)
- GW 3965 results in increased positive regulation of sequestering of triglyceride, in Adipose Tissue, White (PMID 26812627)
- UVI 3003 inhibits the reaction [GW 3965 results in increased positive regulation of sequestering of triglyceride], in Adipose Tissue, White (PMID 26812627)
